Organism: not recorded
EC: 6.3.5.1

## Reactions catalysed
Adenosine triphosphate + Nicotinic acid adenine dinucleotide + L-Glutamine + Water => Adenosine monophosphate + Pyrophosphate + NAD + L-Glutamic acid

Enzyme or complex: NAD+ synthase (glutamine-hydrolysing) (Glutamine-dependent NAD(+) synthetase, nadsyn1, UniProt A5PLA8)